# 23S rRNA (uridine2552-2'-O)-methyltransferase
EC 2.1.1.166
Class: Transferases > Transferring one-carbon groups > Methyltransferases
Systematic name: S-adenosyl-L-methionine:23S rRNA (uridine2552-2'-O-)-methyltransferase
Also called: Um(2552) 23S ribosomal RNA methyltransferase; heat shock protein RrmJ; RrmJ; FTSJ; Um2552 methyltransferase

Reaction:
S-adenosyl-L-methionine + uridine2552 in 23S rRNA = S-adenosyl-L-homocysteine + 2'-O-methyluridine2552 in 23S rRNA

Substrates:
S-adenosyl-L-methionine; uridine2552 in 23S rRNA

Products:
S-adenosyl-L-homocysteine; 2'-O-methyluridine2552 in 23S rRNA

Comment:
The enzyme catalyses the 2'-O-methylation of the universally conserved U2552 in the A loop of 23S rRNA [3].

Orthologs:
23S rRNA (uridine2552-2'-O)-methyltransferase (rlmE, rrmJ, K02427): human MRM2; E. coli rlmE

History:
EC 2.1.1.166 created 2010

References:
Caldas T et al. The FtsJ/RrmJ heat shock protein of Escherichia coli is a 23 S ribosomal RNA methyltransferase. J Biol Chem 275:16414-9 (2000) PMID:10748051
Hager J et al. Active site in RrmJ, a heat shock-induced methyltransferase. J Biol Chem 277:41978-86 (2002) PMID:12181314
Hager J et al. Substrate binding analysis of the 23S rRNA methyltransferase RrmJ. J Bacteriol 186:6634-42 (2004) PMID:15375145
Bugl H et al. RNA methylation under heat shock control. Mol Cell 6:349-60 (2000) PMID:10983982
